# hydrogenase-4 component A
KEGG ortholog K12136
Symbol: hyfA
EC: 1.-.-.-

[Genes in model organisms]
* Escherichia coli K-12 MG1655: hyfA
